# PFKM
Type: protein
Organism: Homo sapiens
Identifier: P08237
Protein name: ATP-dependent 6-phosphofructokinase, muscle type

Curated causal relations that act on it:
1. beta-D-fructofuranose 2,6-bisphosphate (small molecule) up-regulates the activity of PFKM by binding.
  Evidence (PMID 19454274; Homo sapiens): The PFKFB enzymes synthesize fructose-2,6-bisphosphate (F2,6BP) which allosterically activates 6-phosphofructo-1-kinase (PFK-1), a rate-limiting enzyme and essential control point in the glycolytic pathway. PFK-1 is inhibited by ATP when energy stores are abundant and F2,6BP can override this inhibition and enhance glucose uptake and glycolytic flux
2. OGA (Protein O-GlcNAcase) up-regulates the activity of PFKM by deglycosylation at Ser530 (VVIPATVsNNVPGSD).
  Evidence (PMID 26399441; Homo sapiens): Our previous investigation on O-GlcNAcylation of PFK1 has demonstrated that O-GlcNAcylation inhibits PFK1 enzyme activity In cells, a single set of antagonistic enzymes-O-GlcNAc transferase (OGT) and O-GlcNAc hydrolase are responsible for the addition and removal of GlcNAc moiety, respectively.
3. MYC (Myc proto-oncogene protein) up-regulates the quantity of PFKM by transcriptional regulation.
  Evidence (PMID 10823814; Rattus norvegicus): C-Myc directly transactivates genes encoding GLUT1, phosphofructokinase, and enolase and increases glucose uptake in Rat1 fibroblasts. Nuclear run-on studies confirmed that the GLUT1 transcriptional rate is elevated by c-Myc. Our findings suggest that overexpression of the c-Myc oncoprotein deregulates glycolysis through the activation of several components of the glucose metabolic pathway.
4. OGT (UDP-N-acetylglucosamine--peptide N-acetylglucosaminyltransferase 110 kDa subunit) down-regulates the activity of PFKM by glycosylation at Ser530 (VVIPATVsNNVPGSD).
  Evidence (PMID 26399441; Homo sapiens): Our previous investigation on O-GlcNAcylation of PFK1 has demonstrated that O-GlcNAcylation inhibits PFK1 enzyme activity In cells, a single set of antagonistic enzymes-O-GlcNAc transferase (OGT) and O-GlcNAc hydrolase are responsible for the addition and removal of GlcNAc moiety, respectively.
5. CyclinD3/CDK6 (complex: CCND3, CDK6) down-regulates the activity of PFKM by phosphorylation.
  Evidence (PMID 28607489; in vitro): In vitro kinase reactions revealed that all three PFK1 isoforms (PFKP, PFKL, PFKM) and PKM2 were phosphorylated by cyclin D3-CDK6 (Extended Data Fig. 2a–d, Supplementary Table 4).
6. ULK1 (Serine/threonine-protein kinase ULK1) down-regulates the activity of PFKM by phosphorylation at Ser74 (EATWESVsMMLQLGG), Ser762 (YEIDLDTsDHAHLEH).
  Evidence (PMID 27153534; Homo sapiens, HEK-293 cell; done): Here, we demonstrate that, during deprivation of amino acid and growth factors, ULK1/2 directly phosphorylate key glycolytic enzymes including hexokinase (HK), phosphofructokinase 1 (PFK1), enolase 1 (ENO1), and the gluconeogenic enzyme fructose-1,6-bisphosphatase (FBP1).Phosphorylation of these enzymes leads to enhanced HK activity to sustain glucose uptake but reduced activity of FBP1 to block the gluconeogenic route and reduced activity of PFK1 and ENO1 to moderate drop of glucose-6-phosphate and to repartition more carbon flux to pentose phosphate pathway (PPP), maintaining cellular energy and redox homeostasis at cellular and organismal levels.Similar results were also obtained using ULK2 as the kinase (data not shown).
7. ULK2 (Serine/threonine-protein kinase ULK2) down-regulates the activity of PFKM by phosphorylation at Ser762 (YEIDLDTsDHAHLEH), Ser74 (EATWESVsMMLQLGG).
  Evidence (PMID 27153534; Homo sapiens, HEK-293 cell; done): Here, we demonstrate that, during deprivation of amino acid and growth factors, ULK1/2 directly phosphorylate key glycolytic enzymes including hexokinase (HK), phosphofructokinase 1 (PFK1), enolase 1 (ENO1), and the gluconeogenic enzyme fructose-1,6-bisphosphatase (FBP1).Phosphorylation of these enzymes leads to enhanced HK activity to sustain glucose uptake but reduced activity of FBP1 to block the gluconeogenic route and reduced activity of PFK1 and ENO1 to moderate drop of glucose-6-phosphate and to repartition more carbon flux to pentose phosphate pathway (PPP), maintaining cellular energy and redox homeostasis at cellular and organismal levels.Similar results were also obtained using ULK2 as the kinase (data not shown).